KLHL24: innate immunity interactions
Curated in InnateDB. Organism: Homo sapiens.

CUL3 interacts with KLHL24 (physical association). affinity chromatography technology, PMID 21145461; anti tag coimmunoprecipitation, epithelial cell, embryonic kidney cell line, PMID 21145461